Curated chemical-gene interactions, Comparative Toxicogenomics Database
Organism: Rattus norvegicus

The compound results in increased activity of protein:
- Hmox1 (PMID 16959961)

Interactions in context:
- [the compound results in increased activity of HMOX1 protein] which results in increased expression of BCL2 protein (PMID 16959961)
- [the compound results in increased activity of HMOX1 protein] which results in increased expression of BCL2L1 protein (PMID 16959961)
- [the compound results in increased activity of HMOX1 protein] which results in decreased abundance of Heme (PMID 16959961)
- [the compound results in increased activity of HMOX1 protein] which results in decreased abundance of Superoxides (PMID 16959961)

Compound: stannous chloride (MeSH C023599)
